Equation: 3-O-acetyl-4'-O-demethylpapaveroxine + (S)-S-adenosyl-L-methionine = 3-O-acetylpapaveroxine + S-adenosyl-L-homocysteine + H(+)
Left side:
- 3-O-acetyl-4'-O-demethylpapaveroxine: CHEBI:141643; formula C23H25NO8, charge 0; SMILES COc1ccc([C@H](OC(C)=O)[C@H]2c3c(cc4c(c3O)OCO4)CCN2C)c(C=O)c1OC
- (S)-S-adenosyl-L-methionine [(S)-S-adenosyl-L-methionine zwitterion]: CHEBI:142094; formula C15H23N6O5S, charge 1; SMILES C[S@@+](CC[C@H]([NH3+])C(=O)[O-])C[C@H]1O[C@@H](n2cnc3c(N)ncnc32)[C@H](O)[C@@H]1O
Right side:
- 3-O-acetylpapaveroxine: CHEBI:141645; formula C24H27NO8, charge 0; SMILES COc1ccc([C@H](OC(C)=O)[C@H]2c3c(cc4c(c3OC)OCO4)CCN2C)c(C=O)c1OC
- S-adenosyl-L-homocysteine [S-adenosyl-L-homocysteine zwitterion]: CHEBI:57856; formula C14H20N6O5S, charge 0; SMILES Nc1ncnc2c1ncn2[C@@H]1O[C@H](CSCC[C@H]([NH3+])C(=O)[O-])[C@@H](O)[C@H]1O
- H(+) [hydron]: CHEBI:15378; formula H, charge 1; SMILES [H+]
Reaction SMILES (left to right): [H][C@]1([C@@H](OC(C)=O)C2=C(C=O)C(OC)=C(OC)C=C2)C2=C(\O)C3=C(\C=C/2CCN1C)OCO3.C[S@@+](CC[C@H]([NH3+])C(=O)[O-])C[C@H]1O[C@@H](N2C=NC3=C2N=CN=C3N)[C@H](O)[C@@H]1O>>[H][C@]1([C@@H](OC(C)=O)C2=C(C=O)C(OC)=C(OC)C=C2)C2=C(\OC)C3=C(\C=C/2CCN1C)OCO3.NC1=NC=NC2=C1N=CN2[C@@H]1O[C@H](CSCC[C@H]([NH3+])C(=O)[O-])[C@@H](O)[C@H]1O.[H+]
Status: approved, chemically balanced.

Enzymes curated in Swiss-Prot (1 proteins, 1 organisms):
- Papaver somniferum (Opium poppy): SOMT2 (I3PLQ6; physiological direction left-to-right; experimental; PMID:29723437)

Literature: PMID:29723437, PMID:27378283

Enzyme classification: EC 2.1.1.352, 3-O-acetyl-4'-O-demethylpapaveroxine 4'-O-methyltransferase
Cross-references: MetaCyc RXN-13810; KEGG R11692
Rhea entry RHEA:57396.
